Regulon: T-box(Gly) regulon
Species: Bacillus amyloliquefaciens FZB42
Database: RegPrecise 3
Biological process: Amino acid metabolism
Effector: Gly-tRNA
Regulator family: RF00230
Regulog: T-box(Gly) - Bacillales
Regulator type: RNA regulatory element
Size: 2 genes in 1 operons
Method: comparative genomics reconstruction; positions are relative to the first gene's start codon

Regulated operons:
- glyQ-glyS. Element: ATATGTTGCAGTGAC... at -263 (score 87). Genes: glyQ (RBAM_023570): Glycyl-tRNA synthetase alpha chain (EC 6.1.1.14); glyS (RBAM_023560): Glycyl-tRNA synthetase beta chain (EC 6.1.1.14).
